Pathway figure: Antiviral effectors and cell metabolism interactions
Paper: The Influence of Metabolism on Immune Response: A Journey to Understand Immunometabolism in the Context of Viral Infection. Daed El Safadi, et al. Viruses. 2023 Dec;15(12). PMC10748259, F8
Candidate Homo sapiens genes, from OCR of the figure and alias matching: STAT2, IFNAR2, IFNAR1, TYK2, JAK1, IRF3, IFNLR1, ISG15, OAS1, RNASEL, CH25H, IFI6

Caption: Antiviral effectors and cell metabolism interactions. The binding of type I and III interferons (IFNs) to their respective receptors results, through the JAK/STAT pathway, in the nuclear translocation of ISGF3 and GAF factors. These factors interact with their respective promoters, ISRE and GAS, leading to the expression of interferon-stimulated genes (ISGs), which act as effectors in the antiviral response. During viral infection, several of these ISGs have exhibited antiviral activity, whether during virus entry, replication, or assembly. Other ISGs, such as ISG15, play a role in promoting the antiviral response by enhancing the activity of certain factors involved in this response. Metabolism and the antiviral response are intricately linked, particularly in the expression of antiviral effectors. Oxidative phosphorylation, for instance, tends to enhance the expression of certain interferon-stimulated genes (ISGs) like ISG15, ISG54, or ISG56. However, a duality in this response appears to exist, as some genes encoding antiviral effectors are more expressed during aerobic glycolysis, suggesting they might serve as a backup mechanism in the event of metabolic reprogramming during infection
